Organism: Homo sapiens
Source: DisGeNet, disease

Members (5):
1. CASP8, ING1, PIK3CA, PTEN, TNFRSF10B

Category: Squamous cell carcinoma of mouth